7-Aminomethyl-7-carbaguanine (cpd19185) in ModelSEED biochemistry

formula C7H10N5O, charge 1, mass 179.0; SMILES Nc1nc2[nH]cc(C[NH3+])c2c(=O)[nH]1; InChIKey MEYMBLGOKYDGLZ-UHFFFAOYSA-O

Synonyms: (2-amino-4-oxo-4,7-dihydro-3H-pyrrolo[2,3-d]pyrimidin-5-yl)methanaminium; 7-Aminomethyl-7-deazaguanine; 7-aminomethyl-7-deazaguanine; preQ1

KEGG C16675; MetaCyc 7-AMINOMETHYL-7-DEAZAGUANINE; ChEBI 58703

Formed in:
- S-Adenosyl-L-methionine + Base Q <=> L-Methionine + 2 H+ + 5'-Deoxyadenosine + 7-Aminomethyl-7-carbaguanine + 2-hydroxycyclopenta-2,4-dien-1-one (rxn57981)
Consumed in:
- 7-Aminomethyl-7-carbaguanine + Guanine34-in-tRNA-with-GUN-anticodon <=> Guanine + tRNA-with-7-aminomethyl-7-deazaguanine (rxn25987, EC 2.4.2.29)
- 2 NADP + 7-Aminomethyl-7-carbaguanine <=> 2 NADPH + 3 H+ + 7-Cyano-7-deazaguanine (rxn39829, EC 1.7.1.13)
- tRNA guanine + 7-Aminomethyl-7-carbaguanine <=> Guanine + tRNA 7-aminomethyl-7-carbaguanine (rxn40082)
- 7-Aminomethyl-7-carbaguanine + 16S-rRNA-guanine-1207 <=> Guanine + tRNA-with-7-aminomethyl-7-deazaguanine (rxn47896)
- 7-Aminomethyl-7-carbaguanine + guanosine(34) in tRNA <=> Guanine + 7-aminomethyl-7-carbaguanosine(34) in tRNA (rxn49596)